Ugt8a (MGI:MGI:109522)
Organism: Mus musculus
Type: Gene Ontology causal activity model

Annotated activities:
- Ugt8a has ceramide glucosyltransferase activity [PMID 11917099]
- Ugt8a acts causally upstream of or within myelination [PMID 11917099]
- Ugt8a acts causally upstream of or within glycolipid biosynthetic process [PMID 11917099]